PFKFB1 (Homo sapiens): relations recorded in Comparative Toxicogenomics Database
This database curates links between chemicals and genes. Its gene-to-gene pairs are inferred by rule, often only because both genes are linked to the same chemical, so the cited papers may not show a direct effect.

PFKFB1 has its expression controlled by NOG [PMID 27188386].
PFKFB1 is affected by 17beta-estradiol [PMID 20106945, 32145629]; 2,3,7,8-tetrachlorodibenzodioxine [PMID 19692669, 19770486, 20106945, 21215274, 21724226, 22298810 and 2 more]; CGP 52608 [PMID 28238834]; Lasiocarpine [PMID 32234424, 35690182]; N-Nitrosopyrrolidine [PMID 32234424, 35690182]; O-methyleugenol [PMID 32234424, 35690182]; Rosiglitazone [PMID 25572481]; aflatoxin B1 [PMID 19770486, 20106945, 22100608, 27153756, 32234424, 35690182]; benzo[a]pyrene [PMID 19770486, 20106945, 27901495, 32234424, 35690182]; cyclosporin A [PMID 20106945, 23830897, 27989131]; dorsomorphin [PMID 27188386]; obeticholic acid [PMID 27939613]; paracetamol [PMID 18544908, 21420995, 29067470]; permethrin [PMID 37047231]; sodium arsenite [PMID 29301061]; sunitinib [PMID 31533062]; tris(2-butoxyethyl) phosphate [PMID 29024780]; urethane [PMID 28818685]; valproic acid [PMID 26272509, 27188386, 29154799].
PFKFB1 is in a complex with RORA.